IMPDH2 (IMP (inosine 5-monophosphate) dehydrogenase 2)
Signalling relations curated in SPIKE. Organism: Homo sapiens.

- Interacts with: HLA-B (IP) [PMID 17353931]; TNIK (Y2H) [PMID 17145710]; HLA-C (Y2H) [PMID 17145710]; VHL (Y2H) [PMID 17145710, 17353931]; UBQLN4 (IP) [PMID 16713569]; BCAR3 (Y2H) [PMID 17145710, 17353931]; ARF6 (Y2H) [PMID 17145710]; AKT1 (IP) [PMID 16713569]; IKBKE (Y2H) [PMID 17145710, 17353931]; EIF2B1 (IP) [PMID 16713569]; ATG5 (IP) [PMID 17353931]; EIF6 (Y2H) [PMID 17145710, 17353931]; PIAS4 (IP) [PMID 15383276, 16713569]; DBP [PMID 15140983]; TNFRSF10D (Y2H) [PMID 17145710, 17353931]; GRB2 (Y2H) [PMID 17145710]; FTSJ1 (IP) [PMID 17353931]